IL6ST (Homo sapiens): relations recorded in Comparative Toxicogenomics Database
Gene-to-gene relations here were derived automatically, often by joining two papers through a shared chemical. They need not mean that one gene acts on the other.

IL6ST changes the state of STAT3 [PMID 7510216, 7512451, 7537214, 7678052, 8140422, 8164674 and 25 more].
IL6ST has its expression controlled by NOG [PMID 27188386]; PPARG [PMID 16197558].
IL6ST has its state changed by AKR1C3 [PMID 21910479, 33491125]; AKR7A2 [PMID 21910479, 33491125]; ALB [PMID 11961005, 33491125]; ALOX5 [PMID 10698703, 33491125]; AOC3 [PMID 16081681, 33491125]; APP [PMID 12192006, 24276282, 33491125]; ATP7A [PMID 29058724, 33491125]; CA1 [PMID 16606632, 23720494]; CAT [PMID 7491977, 9825118, 11297530, 11641398, 18930813, 19231354 and 7 more]; CSF2 [PMID 33491125, 37871686]; CYP1A1 [PMID 25061110, 33491125]; CYP1A2 [PMID 25061110, 33491125]; CYP2C9 [PMID 25061110, 33491125]; CYP2D6 [PMID 25061110, 33491125]; CYP2E1 [PMID 25061110, 33491125]; CYP3A4 [PMID 25061110, 33491125]; CYP4A11 [PMID 25061110, 33491125]; DCXR [PMID 28595002, 33491125]; EGF [PMID 1502195, 16606632]; GPX1 [PMID 8824885, 33491125]; HSPA1B [PMID 16513158, 16606632]; HTN3 [PMID 18975018, 33491125]; IAPP [PMID 23793354, 33491125]; IFNA1 [PMID 16005709, 16606632]; IFNA13 [PMID 16005709, 16606632].
IL6ST has its state changed by IFNG [PMID 16606632, 19306086, 24518246, 33491125]; IGF1 [PMID 22843358, 33491125]; IL13 [PMID 24518246, 33491125]; IL1A [PMID 1502195, 9278552, 16606632]; IL1B [PMID 1502195, 10802230, 16606632, 33491125]; IL6 [PMID 16513158, 16606632, 20471814, 20542334, 21333594]; INS [PMID 22031853, 33491125]; LEP [PMID 10965932, 16606632]; MCOLN1 [PMID 16606632, 20864526]; MIR182 [PMID 16606632, 22045813]; MIR183 [PMID 16606632, 22045813]; MIR96 [PMID 16606632, 22045813]; NBDY [PMID 16606632, 23720494]; NGB [PMID 16606632, 19154338]; NQO1 [PMID 9343371, 15044633, 33491125]; POR [PMID 20561902, 21215309, 25061110, 27558805, 29058724, 33491125]; PPCDC [PMID 16606632, 23720494]; PRDX1 [PMID 33491125]; PRKCD [PMID 12361954, 25523949, 33491125]; PRNP [PMID 17112476, 33491125]; PSEN1 [PMID 16606632, 21239495]; SIRT6 [PMID 33491125, 36356655]; SLC11A2 [PMID 16606632, 19306086]; SLC30A1 [PMID 16606632, 18615482]; SLC30A2 [PMID 16606632, 17065149, 17126599, 17349999, 19494234, 19496757].
IL6ST has its state changed by SLC30A3 [PMID 16606632, 17349999]; SLC30A5 [PMID 16606632, 17234632]; SLC30A8 [PMID 16606632, 16984975]; SLC39A1 [PMID 11301334, 12888280, 14525987, 15322118, 16606632, 17126599 and 1 more]; SLC39A4 [PMID 12801924, 14709598, 15322118, 16606632, 17126599, 17202136]; SLC39A6 [PMID 12839489, 16606632, 17126599, 18272141]; SLC39A8 [PMID 16606632, 18390834]; SLC45A4 [PMID 29058724, 33491125]; SNCA [PMID 33491125]; SOD1 [PMID 8824885, 33491125]; SOD2 [PMID 10464329, 11297530, 12538496, 16162655, 16910777, 18930813 and 5 more]; TNF [PMID 7532385, 7534305, 9374527, 10802230, 12723939, 16513158 and 5 more]; TRPM7 [PMID 16606632, 30770447]; TRPV5 [PMID 16606632, 23968883]; TRPV6 [PMID 16606632, 21146870]; VEGFA [PMID 31162603, 33491125].
IL6ST is affected by 17beta-estradiol [PMID 17404688, 19401270, 21185374, 31614463]; 2,3,7,8-tetrachlorodibenzodioxine [PMID 11007951, 12377990, 20106945, 21632981, 32109520]; 4-hydroxynon-2-enal [PMID 12419474, 19191707]; 5-aza-2'-deoxycytidine [PMID 19223499]; Aflatoxin B2 alpha [PMID 30157460]; BAY11-7085 [PMID 16606632]; CGP 52608 [PMID 28238834]; Copper [PMID 20971185]; FR900359 [PMID 37730182]; N(alpha)-methyl-L-tryptophan [PMID 31054353]; Resveratrol [PMID 19167446]; Selenium [PMID 19244175]; Zinc deficiency [PMID 16606632]; acetylsalicylic acid [PMID 19595669]; aflatoxin B1 [PMID 20106945, 27153756, 30157460]; aflatoxin M1 [PMID 30928695]; all-trans-retinoic acid [PMID 21934132, 33167477]; auranofin [PMID 20542334]; bazedoxifene; benzo[a]pyrene [PMID 27901495, 30157460]; bis(2-chloroethyl) sulfide [PMID 33491125]; bisphenol A [PMID 26063408, 29275510, 30951980, 31339859, 31601247]; cadmium atom [PMID 36321828]; caffeine [PMID 35688186]; calcitriol [PMID 21592394].
IL6ST is affected by cannabidiol [PMID 27932991, 31801206]; ciglitazone [PMID 16197558]; cisplatin [PMID 27392435]; cobalt dichloride [PMID 19320972]; copper(II) sulfate [PMID 19549813]; coumestrol [PMID 19167446]; curcumin [PMID 34233590]; cycloheximide [PMID 11007951]; cyclosporin A [PMID 25562108]; dicrotophos [PMID 28302478]; dorsomorphin [PMID 27188386]; doxorubicin [PMID 29803840]; formaldehyde [PMID 23649840]; geldanamycin [PMID 26705709]; hydrogen peroxide [PMID 26846883, 33491125]; hydroquinone O-beta-D-glucopyranoside [PMID 17103032]; indometacin [PMID 16984733]; kojic acid [PMID 16595896]; leflunomide [PMID 28988120]; lenalidomide [PMID 15618473]; lipopolysaccharide [PMID 31059760]; methyl methanesulfonate [PMID 23649840]; methylmercury chloride [PMID 28001369, 34328791]; nickel atom [PMID 25583101]; obeticholic acid [PMID 27939613].
IL6ST is affected by paracetamol [PMID 19420014, 22230336, 27761495, 31059760]; perfluorooctane-1-sulfonic acid [PMID 27153767]; perfluorooctanoic acid [PMID 36326898]; phenylmercury acetate [PMID 26272509, 27188386]; progesterone [PMID 17404688]; quercetin [PMID 21632981, 22394507]; quinolin-8-ol [PMID 21632981]; raloxifene hydrochloride; rigosertib [PMID 22351695]; silver molecular entity [PMID 29703973]; sodium arsenite [PMID 15116095, 22714537, 28370166, 28595984, 34032870]; sunitinib [PMID 31533062]; tert-butyl hydroperoxide [PMID 12419474]; testosterone [PMID 21592394]; testosterone enanthate [PMID 17440010]; thalidomide [PMID 15618473]; theophylline [PMID 16083514]; torcetrapib [PMID 23228038]; trichloroethene [PMID 34233590]; trichostatin A [PMID 19223499]; zinc sulfate [PMID 16330358, 16606632].
IL6ST is in a complex with RORA.